5'-Oxoinosine (cpd01365) in ModelSEED biochemistry

formula C10H10N4O5, charge 0, mass 266.0; SMILES O=C[C@H]1O[C@@H](n2cnc3c(=O)[nH]cnc32)[C@H](O)[C@@H]1O; InChIKey UXDAQDIRNNXQHZ-KQYNXXCUSA-N

Synonyms: 5'-Dehydroinosine; 5'-dehydroinosine; 5'-deoxy-5'-oxoinosine; 9-beta-D-ribo-pentodialdo-1,4-furanosyl-9H-purin-6-ol

KEGG C01993; MetaCyc CPD-328; ChEBI 27427

Formed in:
- O2 + 2 Inosine => 2 H2O + 2 5'-Oxoinosine (rxn00042, EC 1.1.3.28)
Consumed in:
- O2 + 4 H+ + 2 5'-Oxoinosine => 2 H2O + 2 9-Riburonosylhypoxanthine (rxn04055, EC 1.1.3.28)
- O2 + 2 5'-Oxoinosine => 2 H+ + 2 9-Riburonosylhypoxanthine (rxn11662, EC 1.1.3.28)